alpha-Tocopherol
Mesocricetus auratus, Comparative Toxicogenomics Database, MeSH D024502

Effects on cell and tissue processes:
- [[Coconut Oil co-treated with Cholesterol, Dietary co-treated with Cholic Acid] results in decreased cell redox homeostasis] which results in decreased abundance of alpha-Tocopherol, in Liver (PMID 26004525)
- [[Coconut Oil co-treated with Cholesterol, Dietary co-treated with Cholic Acid] results in decreased cell redox homeostasis] which results in decreased abundance of alpha-Tocopherol, in Heart (PMID 26004525)
- [[Coconut Oil co-treated with Cholesterol, Dietary co-treated with Cholic Acid] results in decreased cell redox homeostasis] which results in decreased abundance of alpha-Tocopherol, in Aorta (PMID 26004525)
- geraniol inhibits the reaction [[[Coconut Oil co-treated with Cholesterol, Dietary co-treated with Cholic Acid] results in decreased cell redox homeostasis] which results in decreased abundance of alpha-Tocopherol], in Liver (PMID 26004525)
- geraniol inhibits the reaction [[[Coconut Oil co-treated with Cholesterol, Dietary co-treated with Cholic Acid] results in decreased cell redox homeostasis] which results in decreased abundance of alpha-Tocopherol], in Heart (PMID 26004525)
- geraniol inhibits the reaction [[[Coconut Oil co-treated with Cholesterol, Dietary co-treated with Cholic Acid] results in decreased cell redox homeostasis] which results in decreased abundance of alpha-Tocopherol], in Aorta (PMID 26004525)
